Congenital Pain Insensitivity
Organism: Homo sapiens
Source: DisGeNet, disease

Members (6):
1. NGF, NTRK1, PRDM12, SCN10A, SCN11A, SCN9A